MNXR193881: glutathione gamma-glutamate hydrolase

Reaction: 4-(N-(S-cysteinylglycylacetyl)amino) phenylarsonous acid (MNXM1132888) + H(+) (MNXM1) + L-glutamate (MNXM741173) = S-{2-[4-(dihydroxyarsino)phenylamino]-2-oxoethyl}-glutathione (MNXM81262) + H2O (WATER)
Mass and charge balanced.
Compounds:
- 4-(N-(S-cysteinylglycylacetyl)amino) phenylarsonous acid (MNXM1132888; metacycM:CPD-24391), C13H18AsN3O6S, charge 0, SMILES [NH3+][C@@H](CSCC(=O)NC1=CC=C([As](O)O)C=C1)C(=O)NCC(=O)[O-]
- H(+) (MNXM1; mnx:PROTON), H, charge 1, SMILES [H+]
- L-glutamate (MNXM741173; chebi:29985), C5H8NO4, charge -1, SMILES [NH3+][C@@H](CCC(=O)[O-])C(=O)[O-]
- S-{2-[4-(dihydroxyarsino)phenylamino]-2-oxoethyl}-glutathione (MNXM81262; chebi:50016), C18H25AsN4O9S, charge 0, SMILES N[C@@H](CCC(=O)N[C@@H](CSCC(=O)NC1=CC=C([As](O)O)C=C1)C(=O)NCC(=O)O)C(=O)O
- H2O (WATER; mnx:WATER), H2O, charge 0, SMILES [H]O[H]
EC numbers: 3.4.19.13 (glutathione gamma-glutamate hydrolase)

The same reaction in each source database:
- MetaCyc RXN-22398: 4-(N-(S-glutathionylacetyl)amino) phenylarsonous acid + H2O => 4-(N-(S-cysteinylglycylacetyl)amino) phenylarsonous acid + L-glutamate
